Nucleotides in an organism that the file does not name
Subsystem of OptFlux repository model iSR432, a genome-scale metabolic model of an organism that the file does not name. It holds 30 reactions.

reaction | equation | compartment | EC | gene rule | PMID
NDPK10: nucleoside-diphosphatekinase(ATP:dIDP) | ATP C10H12N5O13P3 + DIDP; 2'-deoxyinosine-5'-diphosphate(3-) <-> ADP C10H12N5O10P2 + DITP(4-) | cytosol | 2.7.4.6 | - | -
UMPK: UMPkinase | ATP C10H12N5O13P3 + UMP C9H11N2O9P <-> ADP C10H12N5O10P2 + UDP C9H11N2O12P2 | cytosol | 2.7.4.14 | - | -
CYTK7: cytidylatekinase(CMP,UTP) | CMP C9H12N3O8P + UTP C9H11N2O15P3 <-> CDP C9H12N3O11P2 + UDP C9H11N2O12P2 | cytosol | 2.7.4.14 | - | -
CYTK9: cytidylatekinase(CMP,dCTP) | CMP C9H12N3O8P + DCTP C9H12N3O13P3 <-> CDP C9H12N3O11P2 + DCDP C9H12N3O10P2 | cytosol | 2.7.4.14 | - | -
CYTK8: cytidylatekinase(CMP,dATP) | CMP C9H12N3O8P + DATP C10H12N5O12P3 <-> CDP C9H12N3O11P2 + DADP C10H12N5O9P2 | cytosol | 2.7.4.14 | - | -
CYTK5: cytidylatekinase(dCMP) | CTP C9H12N3O14P3 + DCMP C9H12N3O7P <-> CDP C9H12N3O11P2 + DCDP C9H12N3O10P2 | cytosol | 2.7.4.14 | - | -
CYTK6: cytidylatekinase(CMP,CTP) | CMP C9H12N3O8P + CTP C9H12N3O14P3 <-> 2 CDP C9H12N3O11P2 | cytosol | 2.7.4.14 | - | -
CYTK3: cytidylatekinase(CMP)(GTP) | CMP C9H12N3O8P + GTP C10H12N5O14P3 <-> CDP C9H12N3O11P2 + GDP C10H12N5O11P2 | cytosol | 2.7.4.14 | - | -
UMPK2: UMPkinase(CTP) | CTP C9H12N3O14P3 + UMP C9H11N2O9P <-> CDP C9H12N3O11P2 + UDP C9H11N2O12P2 | cytosol | 2.7.4.14 | - | -
CYTK10: cytidylatekinase(CMP,dGTP) | CMP C9H12N3O8P + DGTP C10H12N5O13P3 <-> CDP C9H12N3O11P2 + DGDP C10H12N5O10P2 | cytosol | 2.7.4.14 | - | -
UMPK7: UMPkinase(dGTP) | DGTP C10H12N5O13P3 + UMP C9H11N2O9P <-> DGDP C10H12N5O10P2 + UDP C9H11N2O12P2 | cytosol | 2.7.4.14 | - | -
CYTK11: cytidylatekinase(dCMP,dGTP) | DCMP C9H12N3O7P + DGTP C10H12N5O13P3 <-> DCDP C9H12N3O10P2 + DGDP C10H12N5O10P2 | cytosol | 2.7.4.14 | - | -
CYTK4: cytidylatekinase(dCMP)(GTP) | DCMP C9H12N3O7P + GTP C10H12N5O14P3 <-> DCDP C9H12N3O10P2 + GDP C10H12N5O11P2 | cytosol | 2.7.4.14 | - | -
CYTK13: cytidylatekinase(dCMP,dATP) | DATP C10H12N5O12P3 + DCMP C9H12N3O7P <-> DADP C10H12N5O9P2 + DCDP C9H12N3O10P2 | cytosol | 2.7.4.14 | - | -
UMPK5: UMPkinase(dATP) | DATP C10H12N5O12P3 + UMP C9H11N2O9P <-> DADP C10H12N5O9P2 + UDP C9H11N2O12P2 | cytosol | 2.7.4.14 | - | -
UMPK3: UMPkinase(UTP) | UMP C9H11N2O9P + UTP C9H11N2O15P3 <-> 2 UDP C9H11N2O12P2 | cytosol | 2.7.4.14 | - | -
UMPK6: UMPkinase(dCTP) | DCTP C9H12N3O13P3 + UMP C9H11N2O9P <-> DCDP C9H12N3O10P2 + UDP C9H11N2O12P2 | cytosol | 2.7.4.14 | - | -
CYTK12: cytidylatekinase(dCMP,dCTP) | DCMP C9H12N3O7P + DCTP C9H12N3O13P3 <-> 2 DCDP C9H12N3O10P2 | cytosol | 2.7.4.14 | - | -
CYTK14: cytidylatekinase(dCMP,UTP) | DCMP C9H12N3O7P + UTP C9H11N2O15P3 <-> DCDP C9H12N3O10P2 + UDP C9H11N2O12P2 | cytosol | 2.7.4.14 | - | -
UMPK4: UMPkinase(GTP) | GTP C10H12N5O14P3 + UMP C9H11N2O9P <-> GDP C10H12N5O11P2 + UDP C9H11N2O12P2 | cytosol | 2.7.4.14 | - | -
NDPK9: nucleoside-diphosphatekinase(ATP:IDP) | ATP C10H12N5O13P3 + IDP C10H11N4O11P2 <-> ADP C10H12N5O10P2 + ITP C10H11N4O14P3 | cytosol | 2.7.4.6 | - | -
CYTDK1: cytidinekinase(ATP) | ATP C10H12N5O13P3 + Cytidine -> ADP C10H12N5O10P2 + CMP C9H12N3O8P + H+ | cytosol | 2.7.1.48 | - | -
GMPS2: GMPsynthase | ATP C10H12N5O13P3 + gln-L + H2O + Xanthosine 5'-phosphate -> AMP C10H12N5O7P + glu-L + GMP C10H12N5O8P + 2 H+ + Diphosphate | cytosol | 6.3.5.2 | - | -
ADPRDP: ADPribosediphosphatase | ADPribose C15H21N5O14P2 + H2O -> AMP C10H12N5O7P + 2 H+ + Alpha-D-Ribose 5-phosphate | cytosol | 3.6.1.13 | - | -
PUNP7: purine-nucleosidephosphorylase(Xanthosine) | Phosphate + Xanthosine <-> Alpha-D-Ribose 1-phosphate + Xanthine | cytosol | 2.4.2.1 | - | -
PUNP1: purine-nucleosidephosphorylase(Adenosine) | Adenosine + Phosphate <-> Adenine + Alpha-D-Ribose 1-phosphate | cytosol | 2.4.2.1 | - | -
NTP3e: nucleoside-triphosphatase(GTP) | GTP C10H12N5O14P3 + H2O -> GDP C10H12N5O11P2 + H+ + Phosphate | extraorganism | 3.6.1.15 | - | -
SADT: sulfateadenylyltransferase | ATP C10H12N5O13P3 + H+ + Sulfate -> Adenosine 5'-phosphosulfate + Diphosphate | cytosol | 2.7.7.4 | - | -
ADSK: adenylyl-sulfatekinase | Adenosine 5'-phosphosulfate + ATP C10H12N5O13P3 -> ADP C10H12N5O10P2 + H+ + 3'-Phosphoadenylyl sulfate | cytosol | 2.7.1.25 | - | -
ADNCYC: adenylatecyclase | ATP C10H12N5O13P3 -> CAMP C10H11N5O6P + Diphosphate | cytosol | 4.6.1.1 | - | -